MNXR183571: phosphatidylcholine synthase

Reaction: CMP (MNXM1103302) = CDPDIACYLGLYCEROL (MNXM732257) + choline (MNXM90)
Not balanced or not checked.
EC numbers: 2.7.8.24 (phosphatidylcholine synthase)

The same reaction in each source database:
- ModelSEED rxn40612: Choline + CDPDIACYLGLYCEROL = CMP + H+
